PGAM5: innate immunity interactions
Curated in InnateDB. Organism: Homo sapiens.

BMI1 interacts with PGAM5 (physical association). coimmunoprecipitation, epithelial cell, prostate gland, PMID 24457600; affinity chromatography technology, PMID 24457600
PGAM5 interacts with Stat3 (physical association). pull down, epithelial cell, embryonic kidney cell line, PMID 24013128
RNF2 interacts with PGAM5 (physical association). anti bait coimmunoprecipitation, epithelial cell, prostate gland, PMID 24457600; affinity chromatography technology, PMID 24457600
SUZ12 interacts with PGAM5 (physical association). anti bait coimmunoprecipitation, epithelial cell, prostate gland, PMID 24457600; affinity chromatography technology, PMID 24457600